Curated chemical-gene interactions, Comparative Toxicogenomics Database
Organism: organism not stated

The compound affects the activity of protein:
- BMP2, BMP4, ESRRG, EZH2, FOXA1, HOXB9 (PMID 29959737)
- ESR2 (PMID 20926581)

The compound binds to protein:
- ESR1, ESR2 (PMID 11193391)
- AR (PMID 25349334)
- KRAS (PMID 24266771)
- SHBG (PMID 26700111)

The compound results in decreased activity of protein:
- AHR (PMID 18174953)
- AR (PMID 20488240)
- KMO (PMID 15678936)

The compound results in increased activity of protein:
- ESR1, ESR2 (PMID 11403899)
- THRA (PMID 26916392)

The compound results in increased expression of:
- GCLC, GCLM, GSR (PMID 20924222)

The compound results in increased expression of mRNA:
- ESR1 (PMID 27480627)
- NR4A1 (PMID 18525235)

The compound results in increased expression of protein:
- ESR1, GPER1 (PMID 27480627)

The compound affects the expression of:
- PLAUR, SERPINE1 (PMID 21788198)

The compound results in increased phosphorylation of protein:
- AKT1 (PMID 28736254)

The compound results in decreased expression of:
- CCL2 (PMID 21788198)

The compound results in increased secretion of protein:
- PRL (PMID 18406253)

Interactions in context:
- AHR gene mutant form results in decreased susceptibility to the compound (PMID 38200540)
- the compound binds to and results in increased activity of AHR protein (PMID 38200540)
- the compound affects the reaction [Dihydrotestosterone affects the localization of AR protein] (PMID 12805653)
- the compound binds to and results in decreased activity of AR protein (PMID 24055644)
- the compound inhibits the reaction [CACNA1G protein results in increased transport of Calcium] (PMID 24170242)
- the compound inhibits the reaction [CACNA1H protein results in increased transport of Calcium] (PMID 24170242)
- the compound inhibits the reaction [CACNA1I protein results in increased transport of Calcium] (PMID 24170242)
- the compound inhibits the reaction [Estradiol binds to ESR1 protein] (PMID 31289329)
- the compound promotes the reaction [ESR1 protein binds to NCOA2 protein] (PMID 23583298)
- the compound promotes the reaction [PSMC5 protein binds to ESR1 protein] (PMID 14702340)
- ESR1 protein promotes the reaction [the compound results in increased expression of SNAI1 mRNA] (PMID 27480627)
- the compound inhibits the reaction [PSMC5 protein results in increased ubiquitination of ESR2 protein] (PMID 14702340)
- the compound promotes the reaction [ESR2 protein binds to MED1 protein] (PMID 14664715)
- ESRRG protein binds to the compound (PMID 35220427)
- the compound inhibits the reaction [Thyroxine promotes the reaction [SRC protein binds to ITGB3 protein]] (PMID 22227104)
- the compound inhibits the reaction [Triiodothyronine promotes the reaction [SRC protein binds to ITGB3 protein]] (PMID 22227104)
- the compound inhibits the reaction [Thyroxine inhibits the reaction [NCOR2 protein binds to and results in decreased activity of THRB protein]] (PMID 22227104)
- the compound inhibits the reaction [SLCO1C1 protein results in increased uptake of Thyroxine] (PMID 38761188)
- the compound inhibits the reaction [Thyroxine promotes the reaction [THRB protein binds to THRB protein modified form]] (PMID 22227104)
- the compound inhibits the reaction [Triiodothyronine results in increased activity of THRB protein] (PMID 22227104)
- TYR protein modified form results in increased degradation of the compound (PMID 21125313)
- UGT2B15 gene polymorphism affects the metabolism of the compound (PMID 23404680)

Effects on cell and tissue processes:
- the compound results in decreased calcium ion transport (PMID 24170242)
- the compound results in decreased cell population proliferation, in Sertoli Cells, Cells, Cultured (PMID 20924222)
- [IGF1 protein co-treated with the compound] results in increased cell population proliferation, in Breast, Cell Line, Tumor (PMID 15750583)
- Melatonin inhibits the reaction [[IGF1 protein co-treated with the compound] results in increased cell population proliferation], in Breast, Cell Line, Tumor (PMID 15750583)
- the compound affects epidermal growth factor receptor signaling pathway, in Breast (PMID 29959737)
- [the compound affects epidermal growth factor receptor signaling pathway] which affects growth hormone receptor signaling pathway via JAK-STAT, in Breast (PMID 29959737)
- the compound results in increased glutathione biosynthetic process, in Sertoli Cells, Cells, Cultured (PMID 20924222)
- the compound inhibits the reaction [IL4 protein results in increased macrophage activation], in Peritoneal Cavity, Macrophages (PMID 31108126)
- the compound promotes the reaction [[lipopolysaccharide, E coli O55-B5 co-treated with IFNG protein] results in increased macrophage activation], in Peritoneal Cavity, Macrophages (PMID 31108126)
- the compound affects ncRNA metabolic process (PMID 27864543)
- the compound results in increased positive regulation of cell migration, in Endothelial Cells, Tumor Cells, Cultured (PMID 27480627)
- SNAI1 protein promotes the reaction [the compound results in increased positive regulation of cell migration], in Endothelial Cells, Tumor Cells, Cultured (PMID 27480627)
- the compound results in increased positive regulation of epithelial to mesenchymal transition, in Endothelial Cells, Tumor Cells, Cultured (PMID 27480627)
- SNAI1 protein promotes the reaction [the compound results in increased positive regulation of epithelial to mesenchymal transition], in Endothelial Cells, Tumor Cells, Cultured (PMID 27480627)
- the compound results in increased positive regulation of intracellular estrogen receptor signaling pathway, in Cells, Cultured (PMID 23810818)
- the compound results in increased positive regulation of intracellular estrogen receptor signaling pathway (PMID 30192161)
- the compound results in increased positive regulation of protein import into nucleus, in Endothelial Cells, Tumor Cells, Cultured (PMID 27480627)
- [the compound results in increased positive regulation of protein import into nucleus] which affects the localization of SNAI1 protein, in Endothelial Cells, Tumor Cells, Cultured (PMID 27480627)
- the compound affects regulation of cytokine-mediated signaling pathway, in Breast (PMID 29959737)
- the compound affects regulation of G protein-coupled receptor signaling pathway, in Breast (PMID 29959737)
- [the compound affects the activity of ESRRG protein] which affects regulation of intracellular estrogen receptor signaling pathway, in Breast (PMID 29959737)

Compound: bisphenol A (MeSH C006780)
